unm_swuv14a (ZFIN:ZDB-GENE-150729-13)
GO-CAM causal activity model. Organism: Danio rerio.

Annotated activities:
- ZDB-GENE-150729-13 acts causally upstream of or within liver development [mutant phenotype: PMID 25824031]
- ZDB-GENE-150729-13 acts causally upstream of or within digestive tract development [mutant phenotype: PMID 25824031]